Organism: Homo sapiens
Source: UbiBrowser, known E3 ligase substrates

Substrates (1):
- RPS20 (ribosomal protein S20): PMID 28685749

E3 family: RING
E3 ubiquitin ligase: ZNF598 (zinc finger protein 598, E3 ubiquitin ligase)
